Pathway: lipoprotein biosynthesis (N-acyl transfer)
Organism: Coxiella burnetii (strain RSA 493 / Nine Mile phase I)

Class: Protein modification

Member: Apolipoprotein N-acyltransferase, gene lnt (CBU_0564), UniProt Q820B4, EC 2.3.1.269
  N-terminal S-1,2-diacyl-sn-glyceryl-L-cysteinyl-[lipoprotein] + a glycerophospholipid = N-acyl-S-1,2-diacyl-sn-glyceryl-L-cysteinyl-[lipoprotein] + a 2-acyl-sn-glycero-3-phospholipid + H(+) [RHEA:48228]
  Location: Cell inner membrane; Multi-pass membrane protein
  Function: Catalyzes the phospholipid dependent N-acylation of the N-terminal cysteine of apolipoprotein, the last step in lipoprotein maturation.
  Evidence for the pathway: by sequence model
